Relations of Homo sapiens COPS7A in Comparative Toxicogenomics Database, through Pathway Commons
Pathway Commons computed the links between genes from records about chemicals. Many just mean that two genes share a chemical or a treatment in the cited papers.

COPS7A has its expression controlled by INS [PMID 28628672].
COPS7A has its state changed by OGA.
COPS7A is affected by 2,4-dibromophenyl 2,4,6-tribromophenyl ether [PMID 31675489]; 3-isobutyl-1-methyl-7H-xanthine [PMID 28628672]; 4,4'-sulfonyldiphenol [PMID 34186270]; CGP 52608 [PMID 28238834]; FR900359 [PMID 37730182]; Selenium [PMID 19244175]; bisphenol A [PMID 28628672, 31675489, 33376534, 34186270]; caffeine [PMID 35688186]; cisplatin [PMID 27392435]; cobalt dichloride [PMID 19376846, 24386269]; dexamethasone [PMID 28628672]; doxorubicin [PMID 29803840]; enzyme inhibitor [PMID 23301498]; indometacin [PMID 28628672]; ivermectin [PMID 32959892]; valproic acid [PMID 23179753, 25979313, 28001369].
COPS7A is in a complex with RORA.